MNXR145902: UDP-N-acetylmuramoyl-L-alanyl-gamma-D-glutamyl-meso-2,6-diaminopimeloyl-D-alanyl-D-alanine:undecaprenyl-phosphate phospho-N-acetylmuramoyl-pentapeptide-transferase

Reaction: UMP (MNXM1104823) + di-trans,octa-cis-undecaprenyl diphospho-N-acetyl-alpha-D-muramoyl-L-alanyl-D-glutamyl-meso-2,6-diaminopimeloyl-D-alanyl-D-alanine (MNXM1371427) = all-trans-undecaprenyl phosphate (MNXM1371451) + UDP-N-acetylmuramoyl-L-alanyl-D-glutamyl-6-carboxy-L-lysyl-D-alanyl- D-alanine (MNXM732168)
Not balanced or not checked.
EC numbers: 2.7.8.13 (phospho-N-acetylmuramoyl-pentapeptide-transferase)

The same reaction in each source database:
- ModelSEED rxn03904 (UDP-N-acetylmuramoyl-L-alanyl-gamma-D-glutamyl-meso-2,6-diaminopimeloyl-D-alanyl-D-alanine:undecaprenyl-phosphate phospho-N-acetylmuramoyl-pentapeptide-transferase; R05630; UDP-N-acetylmuramoyl-L-alanyl-D-glutamyl-meso-2,6-diaminopimelyl-D-alanyl-D-alanine:undecaprenyl-phosphate transferase; phosphate phospho-N-acetylmuramoyl-pentapeptide-transferase; phospho-N-acetylmuramoyl-pentapeptide-transferase (meso-2,6-diaminopimelate); phospho-N-acetylmuramoyl-pentapeptide-transferase-meso-2-6-diaminopimelate; phospho-n-acetylmuramoyl-pentapeptide transferase): Undecaprenylphosphate + UDP-N-acetylmuramoyl-L-alanyl-D-glutamyl-6-carboxy-L-lysyl-D-alanyl- D-alanine = UMP + Undecaprenyl-diphospho-N-acetylmuramoyl-L-alanyl-D-glutamyl-meso-2-6-diaminopimeloyl-D-alanyl-D-alanine
